Regulon: FadR regulon
Organism: Shewanella frigidimarina NCIMB 400
Source: RegPrecise 3
Regulator type: Transcription factor
Regulation mode: repressor (activator)
Size: 6 genes in 5 operons
Method: comparative genomics reconstruction; positions are relative to the first gene's start codon
Biological process: Fatty acid degradation
Effector: Palmitoyl-CoA; Oleoyl-CoA
Regulator family: GntR/Others
Regulator locus tag: Sfri_1743
Regulog: FadR - Shewanellaceae

Regulated operons:
Operon fadI-fadJ
  Site: TGATGGTCTGACCAGAT at -82 (score 4.9)
  fadI (Sfri_2677): FadI component of anaerobic fatty acid oxidation complex
  fadJ (Sfri_2676): FadJ component of anaerobic fatty acid oxidation complex
Operon fadL
  Site: ATCTGGTCGGAGTTGTT at -117 (score 4.6)
  fadL (Sfri_2687): Long-chain fatty acid transport protein
Operon SO0572
  Site: AACTGGACTGACCAGCA at -29 (score 4.6)
  SO0572 (Sfri_3510): Enoyl-CoA hydratase (EC 4.2.1.17)
Operon fadR
  Site: CTCTGGTATGATCAGTC at -59 (score 3.5)
  fadR (Sfri_1743): Transcriptional regulator for fatty acid degradation FadR, GntR family
Operon fadE
  Site: CACAGGTCTGACCACGC at -88 (score 3.7)
  fadE (Sfri_1869): Acyl-CoA dehydrogenase, short-chain specific (EC 1.3.99.2)
